cucurbitacin I
Rodentia, Comparative Toxicogenomics Database, MeSH C038106

Cucurbitacin I results in decreased activity of protein:
- STAT3 (PMID 20052772)
